Organism: Mus musculus
Source: CORUM
Cell line: brain
Purification: anti bait coimmunoprecipitation
Reference: PMID 17174095

Subunits (4):
- Csnk2a1 (casein kinase 2, alpha 1 polypeptide): Casein kinase II subunit alpha
- Csnk2a2 (casein kinase 2, alpha prime polypeptide): Casein kinase II subunit alpha'
- Csnk2b (casein kinase 2, beta polypeptide): Casein kinase II subunit beta
- Ksr1 (kinase suppressor of ras 1): Kinase suppressor of Ras 1

Complex: Ksr1-CK2 complex
The authors showed that binding of the CK2 subunits to Ksr1 was found to be constitutive and did not change with growth-factor treatment.The results identify CK2 as a novel component of the KSR1 scaffolding complex that facilitates ERK cascade signaling by functioning as a Raf family N-Region kinase.
Functions: protein phosphorylation; MAPK cascade; plasma membrane
